MNXR202563: reaction in the MetaNetX namespace

Reaction: a short-chain fatty aldehyde + NADP(+) + H2O = NADPH + a short-chain fatty acid
Not balanced or not checked.
Compounds:
- a short-chain fatty aldehyde (MNXM1561085; chebi:188447), CHO*, charge 0, SMILES [*]C=O
- NADP(+) (MNXM5; chebi:58349), C21H25N7O17P3, charge -3, SMILES NC(=O)C1=CC=C[N+]([C@@H]2O[C@H](COP(=O)([O-])OP(=O)([O-])OC[C@H]3O[C@@H](N4C=NC5=C4N=CN=C5N)[C@H](OP(=O)([O-])[O-])[C@@H]3O)[C@@H](O)[C@H]2O)=C1
- H2O (WATER; mnx:WATER), H2O, charge 0, SMILES [H]O[H]
- NADPH (MNXM738702; chebi:57783), C21H26N7O17P3, charge -4, SMILES NC(=O)C1=CN([C@@H]2O[C@H](COP(=O)([O-])OP(=O)([O-])OC[C@H]3O[C@@H](N4C=NC5=C4N=CN=C5N)[C@H](OP(=O)([O-])[O-])[C@@H]3O)[C@@H](O)[C@H]2O)C=CC1
- a short-chain fatty acid (MNXM81996; chebi:58951), CO2*, charge -1, SMILES [*]C(=O)[O-]

The same reaction in each source database:
- Rhea 76967: a short-chain fatty aldehyde + NADP(+) + H2O = a short-chain fatty acid + NADPH + 2 H(+)
